Organism: Escherichia coli O9:H4 (strain HS)

Sub-pathway: CMP-3-deoxy-D-manno-octulosonate from 3-deoxy-D-manno-octulosonate and CTP
Step 1 of 1: 3-deoxy-manno-octulosonate cytidylyltransferase, gene kdsB (EcHS_A1025), UniProt A7ZYM0, EC 2.7.7.38
  3-deoxy-alpha-D-manno-oct-2-ulosonate + CTP = CMP-3-deoxy-beta-D-manno-octulosonate + diphosphate [RHEA:23448]
  Location: Cytoplasm
  Evidence for the pathway: by sequence model

Pathway: CMP-3-deoxy-D-manno-octulosonate biosynthesis (nucleotide-sugar biosynthesis) in Escherichia coli O9:H4 (strain HS).
